phosphatidylinositol 4-phosphate
Rattus norvegicus, Comparative Toxicogenomics Database, MeSH C037178

Interactions in context:
- NCS1 protein results in increased phosphorylation of phosphatidylinositol 4-phosphate (PMID 12471042)
- Wortmannin inhibits the reaction [NCS1 protein results in increased phosphorylation of phosphatidylinositol 4-phosphate] (PMID 12471042)
